A biosynthetic gene cluster
Organism: Salinispora arenicola CNS-205 (NCBI taxon 391037)
Biosynthetic class: PKS
Locus: CP000850.1, positions 1388770-1480342
Annotation: completeness unknown, quality questionable.

Genes, in cluster order
- Sare_1240 (ABV97145.1): hypothetical protein
- Sare_1241 (ABV97146.1): multicopper oxidase type 2
- Sare_1242 (ABV97147.1): oxidoreductase domain protein. predicted role: biosynthetic, additional
- Sare_1243 (ABV97148.1): oxidoreductase domain protein. predicted role: biosynthetic, additional
- Sare_1244 (ABV97149.1): hypothetical protein
- Sare_1245 (ABV97150.1): cytochrome P450. predicted role: biosynthetic, additional; domains p450
- Sare_1246 (ABV97151.1): AMP-dependent synthetase and ligase. predicted role: biosynthetic; domain order CAL_domain - PKS_PP - PKS_KS(Modular-KS) - PKS_AT - PKS_DH - PKS_KR - ACP - PKS_KS(Modular-KS) - PKS_AT - PKS_DH - ACP - PKS_KS(Modular-KS) - PKS_AT - PKS_KR - PKS_PP - PKS_Docking_Cterm
- Sare_1247 (ABV97152.1): Beta-ketoacyl synthase. predicted role: biosynthetic; domain order PKS_KS(Modular-KS) - PKS_AT - PKS_DH - PKS_KR - PKS_PP - PKS_KS(Modular-KS) - PKS_AT - PKS_DH - PKS_KR - ACP - PKS_KS(Modular-KS) - PKS_AT - PKS_DH - PKS_KR - ACP - PKS_Docking_Cterm
- Sare_1248 (ABV97153.1): Beta-ketoacyl synthase. predicted role: biosynthetic; domain order PKS_KS(Modular-KS) - PKS_AT - PKS_DH - PKS_KR - ACP - PKS_Docking_Cterm
- Sare_1249 (ABV97154.1): Beta-ketoacyl synthase. predicted role: biosynthetic; domain order PKS_Docking_Nterm - PKS_KS(Modular-KS) - PKS_AT - PKS_DH - PKS_KR - ACP - PKS_Docking_Cterm
- Sare_1250 (ABV97155.1): Acyl transferase. predicted role: biosynthetic; domain order PKS_Docking_Nterm - PKS_KS(Modular-KS) - PKS_AT - PKS_DH - PKS_KR - PKS_PP - PKS_KS(Modular-KS) - PKS_AT - PKS_DH - PKS_KR - PKS_PP
- Sare_1251 (ABV97156.1): N-acetyltransferase
- Sare_1252 (ABV97157.1): hypothetical protein
- Sare_1253 (ABV97158.1): 3-dehydroquinate synthase. predicted role: biosynthetic, additional; domains DHQ_synthase; EC 4.2.3.4
- Sare_1254 (ABV97159.1): 3-deoxy-7-phosphoheptulonate synthase. EC 2.5.1.54
- Sare_1255 (ABV97160.1): Glutamine--scyllo-inositol transaminase. predicted role: biosynthetic, additional; domain order Aminotran_1_2; EC 2.6.1.50
- Sare_1256 (ABV97161.1): oxidoreductase domain protein. predicted role: biosynthetic, additional
- Sare_1257 (ABV97162.1): AHBA synthesis associated protein. predicted role: biosynthetic, additional
- Sare_1258 (ABV97163.1): Rieske (2Fe-2S) domain protein
- Sare_1259 (ABV97164.1): cytochrome P450. predicted role: biosynthetic, additional; domains p450
- Sare_1260 (ABV97165.1): cytochrome P450. predicted role: biosynthetic, additional; domains p450
- Sare_1261 (ABV97166.1): protein of unknown function DUF1271. predicted role: other
- Sare_1262 (ABV97167.1): conserved polyketide synthase associated protein PapA5. domain order Condensation_DCL
- Sare_1263 (ABV97168.1): protein of unknown function DUF1205. predicted role: biosynthetic, additional; domains MGT
- Sare_1264 (ABV97169.1): DegT/DnrJ/EryC1/StrS aminotransferase. predicted role: biosynthetic, additional; domains DegT_DnrJ_EryC1, Aminotran_5
- Sare_1265 (ABV97170.1): aminotransferase class-III. predicted role: biosynthetic, additional; domain order Aminotran_3
- Sare_1266 (ABV97171.1): oxidoreductase domain protein. predicted role: biosynthetic, additional
- Sare_1267 (ABV97172.1): NDP-hexose 23-dehydratase
- Sare_1268 (ABV97173.1): monooxygenase FAD-binding. predicted role: biosynthetic, additional
- Sare_1269 (ABV97174.1): Oleoyl-(acyl-carrier-protein) hydrolase. predicted role: biosynthetic, additional; domain order Thioesterase; EC 3.1.2.14
- Sare_1270 (ABV97175.1): transcriptional regulator, LuxR family. predicted role: regulatory
- Sare_1271 (ABV97176.1): Methyltransferase type 11. predicted role: biosynthetic, additional; domain order oMT
- Sare_1272 (ABV97177.1): Transketolase domain protein. predicted role: biosynthetic, additional; domains TPP_enzyme_C
- Sare_1273 (ABV97178.1): Transketolase central region. predicted role: biosynthetic, additional
- Sare_1274 (ABV97179.1): Shikimate dehydrogenase substrate binding domain protein. predicted role: biosynthetic, additional; domains ThiF
- Sare_1275 (ABV97180.1): ROK family protein. predicted role: other
- Sare_1276 (ABV97181.1): DoxX family protein
- Sare_1277 (ABV97182.1): 3-dehydroquinate dehydratase. EC 4.2.1.10
- Sare_1278 (ABV97183.1): FAD dependent oxidoreductase. predicted role: biosynthetic, additional

References: PMID 16517661, PMID 20726561, PMID 25574739

This cluster makes rifamycin (MIBiG BGC0000137).

Compounds
- rifamycin: C37H47NO12, 697.3098 Da; SMILES C[C@H]1/C=C/C=C(\C(=O)NC2=CC(=C3C(=C2O)C(=C(C4=C3C(=O)[C@](O4)(O/C=C/[C@@H]([C@H]([C@H]([C@@H]([C@@H]([C@@H]([C@H]1O)C)O)C)OC(=O)C)C)OC)C)C)O)O)/C; database ids pubchem:6324616